Reaction: H2O + Angiotensin I <-> Angiotensin II + Phe-Leu (SABIO-RK)
MetaNetX Reaction: MNXR130906

Homo sapiens: chymase (EC 3.4.21.39), CMA1 (P23946). Source: Multiple Determinants for theH igh Substrate Specificity of an Angiotensin II-forming Chymase from the Human Heart (PMID 1918036).
  - Angiotensin I + H2O => Phe-Leu + Angiotensin II; tissue heart; rate law Michaelis-Menten; recombinant; pH 8, 37 °C; concentration(unknown compound) 1.08e-10 to 2.165e-09 M, kcat 88 ± 3 s^-1, concentration(Angiotensin I) 1e-05 to 0.0007 M, Km(Angiotensin I) 3e-05 ± 3e-06 M, kcat/Km(Angiotensin I) 2.9e+06 M^-1 s^-1